MNXR145120: glycerophosphocholine phosphodiesterase

Reaction: sn-glycero-3-phospho-1D-myo-inositol (MNXM1517) + H2O (WATER) = H(+) (MNXM1) + sn-glycerol 3-phosphate (MNXM66) + inositol (MNXM727692)
Mass and charge balanced.
Compounds:
- sn-glycero-3-phospho-1D-myo-inositol (MNXM1517; chebi:58444), C9H18O11P, charge -1, SMILES O=P([O-])(OC[C@H](O)CO)O[C@@H]1[C@H](O)[C@H](O)[C@@H](O)[C@H](O)[C@H]1O
- H2O (WATER; mnx:WATER), H2O, charge 0, SMILES [H]O[H]
- H(+) (MNXM1; mnx:PROTON), H, charge 1, SMILES [H+]
- sn-glycerol 3-phosphate (MNXM66; chebi:57597), C3H7O6P, charge -2, SMILES O=P([O-])([O-])OC[C@H](O)CO
- inositol (MNXM727692; chebi:24848), C6H12O6, charge 0, SMILES OC1C(O)C(O)C(O)C(O)C1O
EC numbers: 3.1.4.2 (glycerophosphocholine phosphodiesterase); 3.1.4.44 (glycerophosphoinositol glycerophosphodiesterase)

The same reaction in each source database:
- SABIO-RK 1430: H2O + sn-Glycero-3-phospho-1-inositol = sn-Glycerol 3-phosphate + myo-Inositol
